Published model mus_musculus: Histidine metabolism
Organism: an organism that the file does not name
17 reactions.
The model file names no subsystems; reactions are grouped by the subsystem or pathway that their identifiers have in BiGG, VMH, KEGG or MetaCyc, so a group may be only a fragment of its pathway.

reaction | equation | compartment | EC | gene rule | PMID
R00526: N-Formyl-L-aspartate amidohydrolase | H2O + N-Formyl-L-aspartate → L-Aspartate + Formate | cytosol | - | - | -
R01166: Nalpha-(beta-alanyl)-L-histidine hydrolase | H2O + Carnosine → beta-Alanine + L-Histidine | cytosol | - | - | -
R01159: rxn00860 | S-Adenosyl-L-methionine + L-Histidine → S-Adenosyl-L-homocysteine + N(pi)-Methyl-L-histidine | cytosol | - | - | -
R01167: L-Histidine carboxy-lyase | L-Histidine → CO2 + 1H-Imidazole-4-ethanamine | cytosol | - | - | -
R02150: 1H-Imidazole-4-ethanamine:oxygen oxidoreductase (deaminating) | H2O + Oxygen + 1H-Imidazole-4-ethanamine → NH3 + H2O2 + Imidazole-4-acetaldehyde | cytosol | - | - | -
R04065: Imidazole acetaldehyde:NAD+ oxidoreductase | H2O + Imidazole-4-acetaldehyde → NADH + H+ + Imidazole-4-acetate | cytosol | - | - | -
R02155: S-Adenosyl-L-methionine:histamine N-tele-methyltransferase | S-Adenosyl-L-methionine + 1H-Imidazole-4-ethanamine → S-Adenosyl-L-homocysteine + N-Methylhistamine | cytosol | - | - | -
R04674: N-Methylhistamine:oxygen oxidoreductase (deaminating) | H2O + Oxygen + N-Methylhistamine → NH3 + H2O2 + Methylimidazole acetaldehyde | cytosol | - | - | -
R04996: 3-Methylimidazole acetaldehyde:NAD+ oxidoreductase | H2O + Methylimidazole acetaldehyde → NADH + Methylimidazoleacetic acid | cytosol | - | - | -
R01168: L-Histidine ammonia-lyase | L-Histidine ⇌ NH3 + Urocanate | cytosol | - | - | -
R02914: 4,5-Dihydro-4-oxo-5-imidazolepropanoate hydro-lyase | H2O + Urocanate → 4-Imidazolone-5-propanoate | cytosol | - | - | -
R00069: 4-imidazolone-5-propanoate:oxygen oxidoreductase | Oxygen + 2 4-Imidazolone-5-propanoate → 2 Hydantoin-5-propionate | cytosol | - | - | -
R02288: 4-imidazolone-5-propanoate amidohydrolase | H2O + 4-Imidazolone-5-propanoate → H+ + N-Formimino-L-glutamate | cytosol | - | - | -
R02287: 5-Formiminotetrahydrofolate:L-glutamate N-formiminotransferase | L-Glutamate + 5-Formiminotetrahydrofolate ⇌ Tetrahydrofolate + N-Formimino-L-glutamate | cytosol | - | - | -
R03288: beta-Alanyl-N(pai)-methyl-L-histidine  hydrolase | H2O + beta-Alanyl-N(pi)-methyl-L-histidine → beta-Alanine + N(pi)-Methyl-L-histidine | cytosol | - | - | -
R04065_mt: Imidazole acetaldehyde:NAD+ oxidoreductase | H2O_mt [cytosol] + NAD+_mt [mitochondria] + Imidazole-4-acetaldehyde_mt [mitochondria] → NADH_mt [cytosol] + H+_mt [cytosol] + Imidazole-4-acetate_mt [mitochondria] | several | - | - | -
R04674_mt: N-Methylhistamine:oxygen oxidoreductase (deaminating) | H2O_mt [cytosol] + Oxygen_mt [cytosol] + N-Methylhistamine_mt [mitochondria] → NH3_mt [cytosol] + H2O2_mt [mitochondria] + Methylimidazole acetaldehyde_mt [mitochondria] | several | - | - | -